Phosphatase: CDKN3 (cyclin dependent kinase inhibitor 3)
Species: Homo sapiens
Database: DEPOD

Protein substrates and sites (1):
- CDK2 (cyclin dependent kinase 2): Thr-160 PVRTYtHEVVT (in vitro and in vivo); PMID 7569954, 11463386, 15530371
